Gemin2 (MGI:MGI:1913853)
Organism: Mus musculus
Type: Gene Ontology causal activity model

Other statements:
- Gemin2 (located in cytoplasm) [PMID 11181573]
- Gemin2 (located in intracellular anatomical structure (part of neocortex layer)) [PMID 18255031]
- Gemin2 (located in nucleus) [PMID 11181573]